Pathway figure: Scheme of CD95-mediated apoptotic and non-apoptotic signaling
Paper: The Crosstalk of Apoptotic and Non-Apoptotic Signaling in CD95 System. Kamil Seyrek, et al. Cells. 2024 Nov;13(21). PMC11545656, F2
Candidate Homo sapiens genes, from OCR of the figure and alias matching: TRAF2, FADD, RIPK1

Caption: The scheme of CD95-mediated apoptotic and non-apoptotic signaling. Various factors contributing to the induction of apoptotic versus non-apoptotic NF-κB pathways are shown. CD95 stimulation leads to the formation of the DISC and the FADDosome, the latter consisting of FADD, RIPK1, c-FLIP, and caspases -8 and -10. Both the DISC and the FADDosome can have proapoptotic as well as antiapoptotic effects. DED proteins interact with NEMO, a part of the IKK complex. The interaction with NEMO results in the activation of IKK complex, subsequent ubiquitin-mediated proteasomal degradation of IκBα, and translocation of p50 and p65 into the nucleus, where they activate NF-κB target genes. A20 can inhibit activation of the IKK complex. Figure created using BioRender.com, accessed on 26 September 2024
